D-alanine degradation in Methylobacterium radiotolerans (strain ATCC 27329 / DSM 1819 / JCM 2831 / NBRC 15690 / NCIMB 10815 / 0-1)

Class: Amino-acid degradation

Sub-pathway: NH(3) and pyruvate from D-alanine
Step 1 of 1: D-amino acid dehydrogenase, gene dadA (Mrad2831_4821), UniProt B1M860, EC 1.4.99.-
  a D-alpha-amino acid + A + H2O = a 2-oxocarboxylate + AH2 + NH4(+) [RHEA:18125]
  Cofactors: FAD
